Relations of Homo sapiens PIGN in Comparative Toxicogenomics Database, through Pathway Commons

PIGN is affected by 2,2',5,5'-tetrachlorobiphenyl [PMID 36804509]; 2-methylcholine [PMID 21179406]; Lactic Acid [PMID 30851411]; N(alpha)-methyl-L-tryptophan [PMID 31054353]; acrolein [PMID 32699268]; alpha-pinene [PMID 32699268]; aristolochic acid A [PMID 33212167]; butanal [PMID 26079696]; copper(II) sulfate [PMID 19549813]; cyclosporin A [PMID 20106945, 25562108]; dicrotophos [PMID 28302478]; formaldehyde [PMID 23649840]; ozone [PMID 32699268]; paracetamol [PMID 29067470]; quercetin [PMID 21632981]; sodium arsenite [PMID 30528433]; sunitinib [PMID 31533062]; tert-butyl hydroperoxide [PMID 15336504]; valproic acid [PMID 23179753, 25979313]; volatile organic compound [PMID 32699268]; vorinostat [PMID 27188386].